Aphidicolin
Mus musculus, Comparative Toxicogenomics Database, MeSH D016590

Aphidicolin results in increased expression of mRNA:
- Bscl2, Srxn1 (PMID 22003191)
- Cyp26a1, Fgf8 (PMID 29990529)

Aphidicolin results in decreased expression of mRNA:
- Hoxb9, Hoxc6, Tbx6, Wnt3a (PMID 29990529)

Interactions in context:
- [2-morpholin-4-yl-6-thianthren-1-yl-pyran-4-one results in decreased activity of ATM protein] inhibits the reaction [Aphidicolin results in increased phosphorylation of TRIM28 protein] (PMID 22003191)
- [2-morpholin-4-yl-6-thianthren-1-yl-pyran-4-one results in decreased activity of ATM protein] inhibits the reaction [Aphidicolin results in increased phosphorylation of TRP53 protein] (PMID 22003191)
- [schizandrin B results in decreased activity of ATR protein] inhibits the reaction [Aphidicolin results in increased expression of BSCL2 mRNA] (PMID 22003191)
- [schizandrin B results in decreased activity of ATR protein] inhibits the reaction [Aphidicolin results in increased phosphorylation of CHEK1 protein] (PMID 22003191)
- [schizandrin B results in decreased activity of ATR protein] inhibits the reaction [Aphidicolin results in increased phosphorylation of TRP53 protein] (PMID 22003191)
- [7-hydroxystaurosporine results in decreased activity of [CHEK1 protein co-treated with BSCL2 protein]] inhibits the reaction [Aphidicolin results in increased expression of CHEK2 mRNA] (PMID 22003191)

Effects on cell and tissue processes:
- Aphidicolin results in decreased cell cycle, in Fibroblasts, Cells, Cultured (PMID 15550384)
- Aphidicolin results in decreased embryonic morphogenesis, in Embryonal Carcinoma Stem Cells, Embryoid Bodies (PMID 29990529)
- Aphidicolin results in increased negative regulation of cell population proliferation, in Embryonal Carcinoma Stem Cells, Embryoid Bodies (PMID 29990529)
- Aphidicolin results in increased negative regulation of DNA replication, in Embryonal Carcinoma Stem Cells, Cell Line (PMID 29990529)
